Pathway: hydrogen sulfide biosynthesis
Organism: Staphylococcus carnosus (strain TM300)

Class: Sulfur metabolism

Sub-pathway: sulfite from sulfate
Step 1 of 3: Sulfate adenylyltransferase, gene sat (Sca_0063), UniProt B9DLL5, EC 2.7.7.4
  sulfate + ATP + H(+) = adenosine 5'-phosphosulfate + diphosphate [RHEA:18133]
  Evidence for the pathway: by sequence model
Step 2 of 3: Adenylyl-sulfate kinase, gene cysC (Sca_0064), UniProt B9DLK2, EC 2.7.1.25
  adenosine 5'-phosphosulfate + ATP = 3'-phosphoadenylyl sulfate + ADP + H(+) [RHEA:24152]
  Function: Catalyzes the synthesis of activated sulfate.
  Evidence for the pathway: by sequence model

Sub-pathway: hydrogen sulfide from sulfite (NADPH route)
Step 1 of 1: Sulfite reductase [NADPH] hemoprotein beta-component, gene cysI (Sca_0060), UniProt B9DLM4, EC 1.8.1.2
  hydrogen sulfide + 3 NADP(+) + 3 H2O = sulfite + 3 NADPH + 4 H(+) [RHEA:13801]
  Cofactors: siroheme, [4Fe-4S] cluster
  Evidence for the pathway: by sequence model
